Reaction class: C1a-C2a:*-*:C1d-C2c; C1d-C2c:O1a-*:C1a+C1b+C6a-C2a+C1b+C6a
KEGG reaction class RC00730 (atom-type changes at the reaction centre, the different atoms and the matched atoms)

Substrate-product pairs
* Itaconyl-CoA / Citramalyl-CoA
* Itaconyl-CoA / (3S)-Citramalyl-CoA
* Parapyruvate / 4-Methylene-2-oxoglutarate

Reactions
* Citramalyl-CoA <=> Itaconyl-CoA + H2O (R02490)
* (3S)-Citramalyl-CoA <=> Itaconyl-CoA + H2O (R02491)
* Parapyruvate <=> 4-Methylene-2-oxoglutarate + H2O (R05078)

Pathways
* Benzoate degradation (rn00362)
* C5-Branched dibasic acid metabolism (rn00660)
* Metabolic pathways (rn01100)
* Microbial metabolism in diverse environments (rn01120)

Orthologs
* itaconyl-CoA hydratase [EC:4.2.1.56] (K18290)
* itaconyl-CoA hydratase / mesaconyl-C4 CoA hydratase [EC:4.2.1.56 4.2.1.-] (K18291)
